Pathway figure: A schematic drawing illustrating the mechanism of spermatid movement along Sertoli cells in the seminiferous epithelium via a cascade of biological events
Paper: Ectoplasmic specialization: a friend or a foe of spermatogenesis?. Helen H.N. Yan, et al. Bioessays. ;29(1):36-48. PMC2804921, Figure 2

Caption: A schematic drawing illustrating the mechanism of spermatid movement along Sertoli cells in the seminiferous epithelium via a cascade of biological events. Spermiation occurs at stage VIII of the epithelial cycle, which coincides with the time for the passage of preleptoene spermatocytes (PS) across the BTB. During these cellular events, the different cascades of biological events (see the numbers in the figure) happen in a highly regulated manner. We hypothesize that germ cell movement involves the continuous disassembly and reassembly of Sertoli–Sertoli and Sertoli–germ cell junctions. These require the presence of cytokines (e.g. TNFα and TGF-β3) and proteases to perturb the junctions by lowering the steady-state protein level of several integral TJ and AJ proteins. Protein kinases and protein phosphatases also mediate tyrosine phosphorylation of the AJ (cadherin/catenin/CK2/cSrc) and FAC-like (integrin/laminin/FAK/cSrc) adhesion complex or an induction of cofilin and/or gelsolin. The net result of these changes leads to a weakening of adhesion complexes at the basal and apical ES. A transient disengagement between TJ and AJ via peripheral adaptors, such as ZO-1 and catenins, is used to preserve the BTB integrity when AJ is perturbed. To assist spermatid movement, upward traction force is generated by the motor proteins, such as myosin VIIa and dynein, at both the apical and basal ES, involving GTPases. Prior to spermiation, integral membrane junction proteins such as nectin-2 and nectin-3 may be internalized by both apical and basal TBC to facilitate the depletion of elongate spermatid (ES) from the epithelium (i.e. spermiation) and the passage of PS across the BTB. Recently, it has been speculated that cleavage of laminin at the apical ES by MMPs can assist the ‘opening’ of BTB via a yet-to-be identified signaling pathway. This model was prepared based on recent findings in the field (see text). SC Nucleus, Sertoli cell nucleus.
